Sintofen: biotransformation pathway (enviPath, EAWAG-SOIL)

The route of degradation of sintofen was studied under aerobic, anaerobic and photolytic conditions. Under aerobic conditions, in all of the 10 soils that were studied, levels of metabolites formation were low (up to 5 unidentified components individually not exceeding 6.9% of applied radioactivity). Following the degradation pattern of sintofen, two metabolites M1 and M2 might have been minor non transient. However, because of their low or non-occurrence in 5 of the 10 soils that were tested, and considering the inteded use for CROISOR 100 (SL), they can be excluded from the risk assessment. The degradation pathway was identical in anaerobic conditions, and no new metabolites were formed. Photolysis is not expected to play a major role in the dissipation of sintofen applied as CROISOR 100 (SL). The mineralisation of sintofen was low in all the soils with 14CO2 in the range of 0.2 - 3.9% AR after 100 days. Unextraced residues reached levels in the range 9.6 - 34.3% AR after 100 days for 8 acceptable soils and measured by combustion of the soil after exhaustive extraction. In the study of Mamouni (2004a) a significant greater amount of unextractable radioactivity was present in the soils with the higher amount of organic carbon. Statistical analysis indicated an inverse relationship between the total amount of extractable radioactivity and the cation exchange capacity, nitrogen and clay content of the soils.